Possible Homo sapiens genes, matched automatically to the figure's text: HES1, NRP1, VHL, SRC, PTEN, TSC2, PDK1, RHEB

Caption: Pathways included in the model. (A) VEGF interacting with VEGFR1, VEGFR2, and NRP1. Inhibition of VEGFR2 by Hes1 and upregulation of VEGFR1. (B) Pathway leading to the downstream phosphorylation of Akt on ser473 and thr308 and activation of mTORC1. (C) Notch signaling pathway influenced by hypoxia. Green and blue colors represent different cells. (D) HIF signaling pathway leads to the production of VEGFA. Solid green lines indicate normoxia-induced events. Red dashed lines indicate hypoxia-induced events. (E) Calcium cycling module including current through the CRAC channels and PM pump, endoplasmic reticulum calcium cycling through SERCA and IP3R, and indirect stimulus of IP3 by VEGF. Na+-Ca2+ exchanger increases intracellular calcium concentration under hypoxia. (F) MAPK-ERK signaling pathway interacting with the calcium cycling module
Paper: Endothelial cells signaling and patterning under hypoxia: a mechanistic integrative computational model including the Notch-Dll4 pathway. Rebeca Hannah M Oliveira, et al. bioRxiv. 2023 May 06;NA(NA). PMC10187169, F2
Pathway figure: Pathways included in the model
